ModE2 regulon
Silicibacter pomeroyi DSS-3, RegPrecise 3

Biological process: Molybdenum homeostasis
Effector: Molybdate
Regulator family: ModE
Regulator locus tag: SPO0700
Regulog: ModE2 - Rhodobacterales
Regulator type: Transcription factor
Regulation mode: repressor (activator)
Size: 3 genes in 1 operons
Method: comparative genomics reconstruction; positions are relative to the first gene's start codon

Regulated operons:
- modA-modB-modC. Site: GATATTTCCGCCCAGACATATC at -24 (score 5). Genes: modA (SPO0699): Molybdenum ABC transporter, periplasmic molybdenum-binding protein ModA (TC 3.A.1.8.1); modB (SPO0698): Molybdate ABC transporter, permease protein; modC (SPO0697): Molybdenum transport ATP-binding protein ModC (TC 3.A.1.8.1).
